Relations of Homo sapiens MIR33A in Comparative Toxicogenomics Database, through Pathway Commons

MIR33A is affected by (+)-catechin [PMID 24165878]; (-)-epigallocatechin 3-gallate [PMID 24165878]; 17beta-estradiol [PMID 22113133]; 2,3,7,8-tetrachlorodibenzodioxine [PMID 30096437]; Benzo[k]fluoranthene [PMID 23993976]; Licochalcone B [PMID 33647349]; Resveratrol [PMID 24165878]; Silver [PMID 24974767]; arsenite(3-) [PMID 22728250]; bisphenol A [PMID 31601247]; formaldehyde [PMID 21147603]; microcystin-LR [PMID 29518473]; quercetin [PMID 24165878]; sodium arsenite [PMID 25879800]; tetraphene [PMID 23993976]; valproic acid [PMID 29501571].